MNXR198863: nucleobase transport, fluorouracil (extracellular)

Reaction: 5-FU [side 1] = 5-FU [side 2]
Mass and charge balanced. Transport between compartments.

The same reaction in each source database:
- ModelSEED rxn34419 (nucleobase transport, fluorouracil (extracellular); R_5FLURAt; nucleobase transport, fluorouracil): 5-FU [outside] = 5-FU [inside]
